OptFlux repository model iMZ1055: Transporting system (part 1 of 2)
Organism: an organism that the file does not name
197 reactions and 244 genes.

1. Dipeptide transport via ABC system (gly-asp)
   H2O [cytoplasm] + ATP [cytoplasm] + gly-asp-L(e) [extracellular] -> H+ [cytoplasm] + ADP [cytoplasm] + Orthophosphate [cytoplasm] + gly-asp-L [cytoplasm]
   Genes: BMWSH_3748 and BMWSH_3749 and BMWSH_3750 and BMWSH_3751

2. Dipeptide transport via ABC system (ala-asp)
   H2O [cytoplasm] + ATP [cytoplasm] + ala-L-asp-L(e) [extracellular] -> H+ [cytoplasm] + ADP [cytoplasm] + Orthophosphate [cytoplasm] + ala-L-asp-L [cytoplasm]
   Genes: BMWSH_3748 and BMWSH_3749 and BMWSH_3750 and BMWSH_3751

3. Dipeptide transport via ABC system (ala-thr)
   H2O [cytoplasm] + ATP [cytoplasm] + ala-L-Thr-L(e) [extracellular] -> H+ [cytoplasm] + ADP [cytoplasm] + Orthophosphate [cytoplasm] + ala-L-Thr-L [cytoplasm]
   Genes: BMWSH_3748 and BMWSH_3749 and BMWSH_3750 and BMWSH_3751

4. Dipeptide transport via ABC system (gly-pro)
   H2O [cytoplasm] + ATP [cytoplasm] + gly-pro-L(e) [extracellular] -> H+ [cytoplasm] + ADP [cytoplasm] + Orthophosphate [cytoplasm] + gly-pro-L [cytoplasm]
   Genes: BMWSH_3748 and BMWSH_3749 and BMWSH_3750 and BMWSH_3751

5. Dipeptide transport via ABC system (gly-asn)
   H2O [cytoplasm] + ATP [cytoplasm] + gly-asn-L(e) [extracellular] -> H+ [cytoplasm] + ADP [cytoplasm] + Orthophosphate [cytoplasm] + gly-asn-L [cytoplasm]
   Genes: BMWSH_3748 and BMWSH_3749 and BMWSH_3750 and BMWSH_3751

6. Dipeptide transport via ABC system (gly-met)
   H2O [cytoplasm] + ATP [cytoplasm] + Gly-Met(e) [extracellular] -> H+ [cytoplasm] + ADP [cytoplasm] + Orthophosphate [cytoplasm] + Gly-Met [cytoplasm]
   Genes: BMWSH_3748 and BMWSH_3749 and BMWSH_3750 and BMWSH_3751

7. Dipeptide transport via ABC system (met-ala)
   H2O [cytoplasm] + ATP [cytoplasm] + met-L-ala-L(e) [extracellular] -> H+ [cytoplasm] + ADP [cytoplasm] + Orthophosphate [cytoplasm] + met-L-ala-L [cytoplasm]
   Genes: BMWSH_3748 and BMWSH_3749 and BMWSH_3750 and BMWSH_3751

8. Dipeptide transport via ABC system (ala-leu)
   H2O [cytoplasm] + ATP [cytoplasm] + Ala-Leu(e) [extracellular] -> H+ [cytoplasm] + ADP [cytoplasm] + Orthophosphate [cytoplasm] + Ala-Leu [cytoplasm]
   Genes: BMWSH_3748 and BMWSH_3749 and BMWSH_3750 and BMWSH_3751

9. Dipeptide transport via ABC system (gly-tyr)
   H2O [cytoplasm] + ATP [cytoplasm] + Gly-Tyr(e) [extracellular] -> H+ [cytoplasm] + ADP [cytoplasm] + Orthophosphate [cytoplasm] + Gly-Tyr [cytoplasm]
   Genes: BMWSH_3748 and BMWSH_3749 and BMWSH_3750 and BMWSH_3751

10. Dipeptide transport via ABC system (gly-cys)
   H2O [cytoplasm] + ATP [cytoplasm] + Gly-Cys(e) [extracellular] -> H+ [cytoplasm] + ADP [cytoplasm] + Orthophosphate [cytoplasm] + Cys-Gly [cytoplasm]
   Genes: BMWSH_3748 and BMWSH_3749 and BMWSH_3750 and BMWSH_3751

11. Dipeptide transport via ABC system (gly-glu)
   H2O [cytoplasm] + ATP [cytoplasm] + gly-glu-L(e) [extracellular] -> H+ [cytoplasm] + ADP [cytoplasm] + Orthophosphate [cytoplasm] + gly-glu-L [cytoplasm]
   Genes: BMWSH_3748 and BMWSH_3749 and BMWSH_3750 and BMWSH_3751

12. Dipeptide transport via ABC system (ala-glu)
   H2O [cytoplasm] + ATP [cytoplasm] + ala-L-glu-L(e) [extracellular] -> H+ [cytoplasm] + ADP [cytoplasm] + Orthophosphate [cytoplasm] + ala-L-glu-L [cytoplasm]
   Genes: BMWSH_3748 and BMWSH_3749 and BMWSH_3750 and BMWSH_3751

13. Dipeptide transport via ABC system (gly-gln)
   H2O [cytoplasm] + ATP [cytoplasm] + Gly-Gln(e) [extracellular] -> H+ [cytoplasm] + ADP [cytoplasm] + Orthophosphate [cytoplasm] + Gly-Gln [cytoplasm]
   Genes: BMWSH_3748 and BMWSH_3749 and BMWSH_3750 and BMWSH_3751

14. Dipeptide transport via ABC system (ala-gln)
   H2O [cytoplasm] + ATP [cytoplasm] + Ala-Gln(e) [extracellular] -> H+ [cytoplasm] + ADP [cytoplasm] + Orthophosphate [cytoplasm] + Ala-Gln [cytoplasm]
   Genes: BMWSH_3748 and BMWSH_3749 and BMWSH_3750 and BMWSH_3751

15. Dipeptide transport via ABC system (ala-his)
   H2O [cytoplasm] + ATP [cytoplasm] + Ala-His(e) [extracellular] -> H+ [cytoplasm] + ADP [cytoplasm] + Orthophosphate [cytoplasm] + Ala-His [cytoplasm]
   Genes: BMWSH_3748 and BMWSH_3749 and BMWSH_3750 and BMWSH_3751

16. Dipeptide transport via ABC system (ala-gly)
   H2O [cytoplasm] + ATP [cytoplasm] + L-alanylglycine(e) [extracellular] -> H+ [cytoplasm] + ADP [cytoplasm] + Orthophosphate [cytoplasm] + L-alanylglycine [cytoplasm]
   Genes: BMWSH_3748 and BMWSH_3749 and BMWSH_3750 and BMWSH_3751

17. Gly-Phe ABC transporters
   H2O [cytoplasm] + ATP [cytoplasm] + Gly-Phe(e) [extracellular] -> H+ [cytoplasm] + ADP [cytoplasm] + Orthophosphate [cytoplasm] + Gly-Phe [cytoplasm]
   Genes: BMWSH_3748 and BMWSH_3749 and BMWSH_3750 and BMWSH_3751

18. Gly-Leu ABC transporters
   H2O [cytoplasm] + ATP [cytoplasm] + Gly-Leu(e) [extracellular] -> H+ [cytoplasm] + ADP [cytoplasm] + Orthophosphate [cytoplasm] + Gly-Leu [cytoplasm]
   Genes: BMWSH_3748 and BMWSH_3749 and BMWSH_3750 and BMWSH_3751

19. Maltose-ABC transport
   H2O [cytoplasm] + ATP [cytoplasm] + Maltose(e) [extracellular] -> H+ [cytoplasm] + ADP [cytoplasm] + Orthophosphate [cytoplasm] + Maltose [cytoplasm]
   Genes: BMWSH_4673 and BMWSH_2444 and (BMWSH_2394 or BMWSH_2445) and (BMWSH_2395 or BMWSH_2446)

20. D-Glucose-ABC transport
   H2O [cytoplasm] + ATP [cytoplasm] + D-Glucose(e) [extracellular] -> H+ [cytoplasm] + ADP [cytoplasm] + Orthophosphate [cytoplasm] + D-Glucose [cytoplasm]
   Genes: BMWSH_4673 and BMWSH_2444 and (BMWSH_2394 or BMWSH_2445) and (BMWSH_2395 or BMWSH_2446)

21. L-Arabinose-ABC transport
   H2O [cytoplasm] + ATP [cytoplasm] + L-Arabinose(e) [extracellular] -> H+ [cytoplasm] + ADP [cytoplasm] + Orthophosphate [cytoplasm] + L-Arabinose [cytoplasm]
   Genes: (BMWSH_4673 and BMWSH_2444 and (BMWSH_2394 or BMWSH_2445) and (BMWSH_2395 or BMWSH_2446)) or (BMWSH_4311 and BMWSH_4312 and BMWSH_4313)

22. L-arabinose transport via proton symport
   H+(e) [extracellular] + L-Arabinose(e) [extracellular] <-> H+ [cytoplasm] + L-Arabinose [cytoplasm]
   Genes: BMWSH_0043

23. Lactose-ABC transport
   H2O [cytoplasm] + ATP [cytoplasm] + Lactose(e) [extracellular] -> H+ [cytoplasm] + ADP [cytoplasm] + Orthophosphate [cytoplasm] + Lactose [cytoplasm]
   Genes: BMWSH_4311 and BMWSH_4312 and BMWSH_4313

24. Sulfate-ABC transport
   H2O [cytoplasm] + ATP [cytoplasm] + Sulfate(e) [extracellular] -> H+ [cytoplasm] + ADP [cytoplasm] + Orthophosphate [cytoplasm] + Sulfate [cytoplasm]
   Genes: BMWSH_3130 and BMWSH_3131 and BMWSH_3133 and BMWSH_3134

25. sn-Glycerol ABC transport
   H2O [cytoplasm] + ATP [cytoplasm] + sn-Glycerol 3-phosphate(e) [extracellular] -> H+ [cytoplasm] + ADP [cytoplasm] + Orthophosphate [cytoplasm] + sn-Glycerol 3-phosphate [cytoplasm]
   Genes: BMWSH_4783 and BMWSH_4781 and BMWSH_4782 and BMWSH_4780

26. D-Ribose ABC transport
   H2O [cytoplasm] + ATP [cytoplasm] + D-Ribose(e) [extracellular] -> H+ [cytoplasm] + ADP [cytoplasm] + Orthophosphate [cytoplasm] + D-Ribose [cytoplasm]
   Genes: BMWSH_4317 and BMWSH_4318 and BMWSH_4319 and BMWSH_4320

27. Deoxyribose transport via ABC system
   H2O [cytoplasm] + ATP [cytoplasm] + Deoxyribose(e) [extracellular] -> H+ [cytoplasm] + ADP [cytoplasm] + Orthophosphate [cytoplasm] + Deoxyribose [cytoplasm]
   Genes: BMWSH_4317 and BMWSH_4318 and BMWSH_4319 and BMWSH_4320

28. Thiosulfate-ABC transport
   H2O [cytoplasm] + ATP [cytoplasm] + Thiosulfate(e) [extracellular] -> H+ [cytoplasm] + ADP [cytoplasm] + Orthophosphate [cytoplasm] + Thiosulfate [cytoplasm]
   Genes: BMWSH_3130 and BMWSH_3131 and BMWSH_3133 and BMWSH_3134

29. 4-Amino-5-hydroxymethyl-2-methylpyrimidine-ABC transport
   H2O [cytoplasm] + ATP [cytoplasm] + 4-Amino-5-hydroxymethyl-2-methylpyrimidine [extracellular] -> H+ [cytoplasm] + ADP [cytoplasm] + Orthophosphate [cytoplasm] + 4-Amino-5-hydroxymethyl-2-methylpyrimidine [cytoplasm]
   Genes: BMWSH_4353 and BMWSH_4355 and BMWSH_4356

30. Glycine betaine-ABC transport
   H2O [cytoplasm] + ATP [cytoplasm] + Glycine betaine [extracellular] -> H+ [cytoplasm] + ADP [cytoplasm] + Orthophosphate [cytoplasm] + Glycine betaine [cytoplasm]
   Genes: BMWSH_4383 and (BMWSH_4384 or BMWSH_3686) and (BMWSH_4382 or BMWSH_3685)

31. L-Proline-ABC transport
   H2O [cytoplasm] + ATP [cytoplasm] + L-Proline(e) [extracellular] -> H+ [cytoplasm] + ADP [cytoplasm] + Orthophosphate [cytoplasm] + L-Proline [cytoplasm]
   Genes: BMWSH_4383 and (BMWSH_4384 or BMWSH_3686) and (BMWSH_4382 or BMWSH_3685)

32. L-proline transport in via proton symport
   H+(e) [extracellular] + L-Proline(e) [extracellular] <-> H+ [cytoplasm] + L-Proline [cytoplasm]
   Genes: BMWSH_0172 or (BMWSH_1776 or BMWSH_3180)

33. Choline-ABC transport
   H2O [cytoplasm] + ATP [cytoplasm] + Choline [extracellular] -> H+ [cytoplasm] + ADP [cytoplasm] + Orthophosphate [cytoplasm] + Choline [cytoplasm]
   Genes: BMWSH_4383 and (BMWSH_4384 or BMWSH_3686) and (BMWSH_4382 or BMWSH_3685)

34. D-Methionine-ABC transport
   H2O [cytoplasm] + ATP [cytoplasm] + D-Methionine(e) [extracellular] -> H+ [cytoplasm] + ADP [cytoplasm] + Orthophosphate [cytoplasm] + D-Methionine [cytoplasm]
   Genes: (BMWSH_0275 or BMWSH_4372 or BMWSH_3629 or BMWSH_3626) and (BMWSH_0276 or BMWSH_3625 or BMWSH_3628 or BMWSH_4373) and (BMWSH_0277 or BMWSH_4374 or BMWSH_3630 or BMWSH_3624 or BMWSH_3627)

35. Ferrichrome ABC transport
   H2O [cytoplasm] + ATP [cytoplasm] + Ferrichrome(e) [extracellular] -> H+ [cytoplasm] + ADP [cytoplasm] + Orthophosphate [cytoplasm] + Ferrichrome [cytoplasm]
   Genes: (BMWSH_0259 or BMWSH_2764 or BMWSH_3287 or BMWSH_3701 or BMWSH_3737 or BMWSH_4367) and (BMWSH_0260 or BMWSH_0261 or BMWSH_1983 or BMWSH_1984 or BMWSH_2243 or BMWSH_3702 or BMWSH_3703 or BMWSH_3735 or BMWSH_3736 or BMWSH_4365 or BMWSH_4366) and (BMWSH_0262 or BMWSH_2244 or BMWSH_3071 or BMWSH_3700 or BMWSH_3734)

36. methanesulfonate transport via ABC system
   H2O [cytoplasm] + ATP [cytoplasm] + Methanesulfonic acid(e) [extracellular] -> H+ [cytoplasm] + ADP [cytoplasm] + Orthophosphate [cytoplasm] + Methanesulfonic acid [cytoplasm]
   Genes: (BMWSH_0536 or BMWSH_1677 or BMWSH_1680) and (BMWSH_0537 or BMWSH_1673) and BMWSH_1674

37. butanesulfonate transport via ABC system
   H2O [cytoplasm] + ATP [cytoplasm] + butanesulfonate(e) [extracellular] -> H+ [cytoplasm] + ADP [cytoplasm] + Orthophosphate [cytoplasm] + butanesulfonate [cytoplasm]
   Genes: (BMWSH_0536 or BMWSH_1677 or BMWSH_1680) and (BMWSH_0537 or BMWSH_1673) and BMWSH_1674

38. hexanesulfonate transport via ABC system
   H2O [cytoplasm] + ATP [cytoplasm] + hexanesulfonate(e) [extracellular] -> H+ [cytoplasm] + ADP [cytoplasm] + Orthophosphate [cytoplasm] + hexanesulfonate [cytoplasm]
   Genes: (BMWSH_0536 or BMWSH_1677 or BMWSH_1680) and (BMWSH_0537 or BMWSH_1673) and BMWSH_1674

39. ethanesulfonate transport via ABC system
   H2O [cytoplasm] + ATP [cytoplasm] + ethanesulfonate(e) [extracellular] -> H+ [cytoplasm] + ADP [cytoplasm] + Orthophosphate [cytoplasm] + ethanesulfonate [cytoplasm]
   Genes: (BMWSH_0536 or BMWSH_1677 or BMWSH_1680) and (BMWSH_0537 or BMWSH_1673) and BMWSH_1674

40. sulfoacetate transport via ABC system
   H2O [cytoplasm] + ATP [cytoplasm] + Sulfoacetate(e) [extracellular] -> H+ [cytoplasm] + ADP [cytoplasm] + Orthophosphate [cytoplasm] + Sulfoacetate [cytoplasm]
   Genes: (BMWSH_0536 or BMWSH_1677 or BMWSH_1680) and (BMWSH_0537 or BMWSH_1673) and BMWSH_1674

41. Spermidine-ABC transport
   H2O [cytoplasm] + ATP [cytoplasm] + Spermidine(e) [extracellular] -> H+ [cytoplasm] + ADP [cytoplasm] + Orthophosphate [cytoplasm] + Spermidine [cytoplasm]
   Genes: peg.5089 and peg.5091 and BMWSH_5021 and BMWSH_5023

42. Putrescine-ABC transport
   H2O [cytoplasm] + ATP [cytoplasm] + Putrescine(e) [extracellular] -> H+ [cytoplasm] + ADP [cytoplasm] + Orthophosphate [cytoplasm] + Putrescine [cytoplasm]
   Genes: peg.5089 and peg.5091 and BMWSH_5021 and BMWSH_5023

43. PTS system, glucose-specific IIA component, EC 2.7.1.69
   Phosphoenolpyruvate [cytoplasm] + D-Glucose(e) [extracellular] -> Pyruvate [cytoplasm] + D-Glucose 6-phosphate [cytoplasm]
   Genes: BMWSH_0061 or BMWSH_1207 or BMWSH_3929

44. pyruvate reversible transport via proton symport
   H+(e) [extracellular] + Pyruvate [extracellular] <-> Pyruvate [cytoplasm] + H+ [cytoplasm]

45. Protein-N(pai)-phosphohistidine:sugar N(pai)-phosphotransferase, EC 2.7.1.69
   Phosphoenolpyruvate [cytoplasm] + N-Acetylmuramate(e) [extracellular] -> Pyruvate [cytoplasm] + N-Acetylmuramic acid 6-phosphate [cytoplasm]
   Genes: BMWSH_1207

46. Protein-N(pai)-phosphohistidine:sugar N(pai)-phosphotransferase, EC 2.7.1.69
   Phosphoenolpyruvate [cytoplasm] + Arbutin(e) [extracellular] -> Pyruvate [cytoplasm] + Arbutin 6-phosphate [cytoplasm]
   Genes: BMWSH_1207

47. Protein-N(pai)-phosphohistidine:sugar N(pai)-phosphotransferase, EC 2.7.1.69
   Phosphoenolpyruvate [cytoplasm] + Salicin(e) [extracellular] -> Pyruvate [cytoplasm] + Salicin 6-phosphate [cytoplasm]
   Genes: BMWSH_1207

48. PTS system, fructose-specific IIC component, EC 2.7.1.69
   Phosphoenolpyruvate [cytoplasm] + D-Fructose(e) [extracellular] -> Pyruvate [cytoplasm] + D-Fructose 1-phosphate [cytoplasm]
   Genes: BMWSH_3118

49. PTS system, mannitol-specific IIC component, EC 2.7.1.69
   Phosphoenolpyruvate [cytoplasm] + Mannitol(e) [extracellular] -> Pyruvate [cytoplasm] + D-Mannitol 1-phosphate [cytoplasm]
   Genes: BMWSH_5031

50. PTS system, mannose-specific IIA component, EC 2.7.1.69
   Phosphoenolpyruvate [cytoplasm] + D-Mannose(e) [extracellular] -> Pyruvate [cytoplasm] + D-Mannose 6-phosphate [cytoplasm]
   Genes: BMWSH_3636 and BMWSH_3637 and peg.3692 and peg.3693

51. PTS system, D-glucosamine-specific IIB component, EC 2.7.1.69
   Phosphoenolpyruvate [cytoplasm] + D-Glucosamine(e) [extracellular] -> Pyruvate [cytoplasm] + D-Glucosamine 6-phosphate [cytoplasm]
   Genes: BMWSH_3929

52. PTS system, N-acetylglucosamine-specific IIC component, EC 2.7.1.69
   Phosphoenolpyruvate [cytoplasm] + N-Acetyl-D-glucosamine(e) [extracellular] -> Pyruvate [cytoplasm] + N-Acetyl-D-glucosamine 6-phosphate [cytoplasm]
   Genes: BMWSH_4064

53. PTS system, sucrose-specific IIB component, EC 2.7.1.69
   Phosphoenolpyruvate [cytoplasm] + Sucrose(e) [extracellular] -> Pyruvate [cytoplasm] + Sucrose 6-phosphate [cytoplasm]
   Genes: BMWSH_1492 or BMWSH_1209

54. PTS system, trehalose-specific IIC component, EC 2.7.1.69
   Phosphoenolpyruvate [cytoplasm] + alpha,alpha-Trehalose(e) [extracellular] -> Pyruvate [cytoplasm] + Trehalose 6-phosphate [cytoplasm]
   Genes: BMWSH_1207 and BMWSH_4287

55. Protein-N(pai)-phosphohistidine:sugar N(pai)-phosphotransferase, EC 2.7.1.69
   Phosphoenolpyruvate [cytoplasm] + N-Acetyl-D-galactosamine(e) [extracellular] -> Pyruvate [cytoplasm] + N-Acetyl-D-galactosamine 6-phosphate [cytoplasm]

56. Protein-N(pai)-phosphohistidine:sugar N(pai)-phosphotransferase, EC 2.7.1.69
   Phosphoenolpyruvate [cytoplasm] + D-Galactosamine(e) [extracellular] -> Pyruvate [cytoplasm] + D-Galactosamine 6-phosphate [cytoplasm]

57. Protein-N(pai)-phosphohistidine:sugar N(pai)-phosphotransferase, EC 2.7.1.69
   Phosphoenolpyruvate [cytoplasm] + Lactose(e) [extracellular] -> Pyruvate [cytoplasm] + Lactose 6-phosphate [cytoplasm]

58. CO2 transport via diffusion
   CO2(e) [extracellular] <-> CO2 [cytoplasm]

59. H2O transport via diffusion
   H2O [cytoplasm] <-> H2O(e) [extracellular]

60. O2 transport via diffusion
   O2(e) [extracellular] <-> O2 [cytoplasm]

61. Urea transport via facilitate diffusion
   Urea(e) [extracellular] <-> Urea [cytoplasm]

62. Ammonia transport via diffusion
   Ammonia [extracellular] <-> Ammonia [cytoplasm]
   Genes: BMWSH_2591 or BMWSH_2260

63. chlorideion transport out via diffusion
   Chloride(e) [extracellular] <-> Chloride [cytoplasm]

64. magnesium transport in/out via permease (no H+)
   Magnesium(e) [extracellular] <-> Magnesium [cytoplasm]
   Genes: (BMWSH_1693 or BMWSH_4522) or (BMWSH_4075 or BMWSH_4892)

65. FE3+ transport
   Fe3+(e) [extracellular] -> Fe3+ [cytoplasm]
   Genes: BMWSH_0248

66. FE2+ transport
   Fe2+(e) [extracellular] <-> Fe2+ [cytoplasm]
   Genes: BMWSH_1631 or BMWSH_1632 or BMWSH_4345

67. transport Mercury
   Mercury (+2) [extracellular] <-> Mercury (+2) [cytoplasm]

68. transport arsenite
   arsenite [extracellular] <-> arsenite [cytoplasm]
   Genes: BMWSH_3331 or BMWSH_3475 or BMWSH_4174

69. transport Arsenate
   Arsenate [extracellular] <-> Arsenate [cytoplasm]
   Genes: BMWSH_3331 or BMWSH_3475 or BMWSH_4174

70. transport nitrogen
   nitrogen [extracellular] <-> nitrogen [cytoplasm]

71. phosphate ABC transporter permease protein
   H+ [cytoplasm] + Diphosphate [cytoplasm] <-> H+(e) [extracellular] + Diphosphate(e) [extracellular]
   Genes: BMWSH_0543

72. chromate transport out via proton antiport
   H+(e) [extracellular] + chromate [cytoplasm] -> H+ [cytoplasm] + chromate(e) [extracellular]
   Genes: BMWSH_2176 or BMWSH_2177

73. Cadmium, cobalt and zinc/H(+)-K(+) antiporter
   H+(e) [extracellular] + Zinc [cytoplasm] + Potassium(e) [extracellular] -> H+ [cytoplasm] + Zinc(e) [extracellular] + Potassium [cytoplasm]
   Genes: BMWSH_4851

74. potassium transport out via proton antiport
   H+(e) [extracellular] + Potassium [cytoplasm] -> H+ [cytoplasm] + Potassium(e) [extracellular]
   Genes: (BMWSH_1321 or (BMWSH_1321 or BMWSH_3890) or BMWSH_4005) or (BMWSH_2152 or BMWSH_2153 or BMWSH_2154) or BMWSH_2367

75. K+-transporting ATPase
   H2O [cytoplasm] + ATP [cytoplasm] + Potassium(e) [extracellular] -> H+ [cytoplasm] + ADP [cytoplasm] + Orthophosphate [cytoplasm] + Potassium [cytoplasm]
   Genes: BMWSH_2152 or BMWSH_2153 or BMWSH_2154

76. Potassium uptake
   Potassium(e) [extracellular] <-> Potassium [cytoplasm]
   Genes: BMWSH_0338

77. Cadmium, cobalt and zinc/H(+)-K(+) antiporter
   H+(e) [extracellular] + Co2+ [cytoplasm] + Potassium(e) [extracellular] -> H+ [cytoplasm] + Potassium [cytoplasm] + Co2+(e) [extracellular]
   Genes: BMWSH_4851

78. cobalt transport in/out via permease (no H+)
   Co2+(e) [extracellular] <-> Co2+ [cytoplasm]
   Genes: BMWSH_1693 or BMWSH_4075 or BMWSH_4892

79. Cadmium, cobalt and zinc/H(+)-K(+) antiporter
   H+(e) [extracellular] + Potassium(e) [extracellular] + Cd2+|Cadmium [cytoplasm] -> H+ [cytoplasm] + Potassium [cytoplasm] + Cd2+|Cadmium [extracellular]
   Genes: BMWSH_4851

80. Zinc-ABC transport
   H2O [cytoplasm] + ATP [cytoplasm] + Zinc(e) [extracellular] -> H+ [cytoplasm] + ADP [cytoplasm] + Orthophosphate [cytoplasm] + Zinc [cytoplasm]
   Genes: BMWSH_0710 and BMWSH_0709 and BMWSH_0370

81. calcium transport in/out via proton antiporter
   H+(e) [extracellular] + Calcium [cytoplasm] <-> H+ [cytoplasm] + Calcium(e) [extracellular]
   Genes: BMWSH_3537 or BMWSH_4845

82. Proton sodium antiport
   H+ [cytoplasm] + Sodium(e) [extracellular] <-> H+(e) [extracellular] + Sodium [cytoplasm]
   Genes: BMWSH_3017 or BMWSH_3017

83. manganese transport in via proton symport
   H+(e) [extracellular] + manganese [extracellular] -> H+ [cytoplasm] + manganese [cytoplasm]
   Genes: BMWSH_2683

84. phosphate transporter
   H+ [cytoplasm] + Orthophosphate [cytoplasm] <-> H+(e) [extracellular] + Orthophosphate(e) [extracellular]
   Genes: BMWSH_0543

85. nitrite transporter
   H+(e) [extracellular] + Nitrite(e) [extracellular] -> H+ [cytoplasm] + Nitrite [cytoplasm]
   Genes: BMWSH_4086

86. nitrate transport in via proton symport
   H+(e) [extracellular] + Nitrate(e) [extracellular] -> H+ [cytoplasm] + Nitrate [cytoplasm]
   Genes: BMWSH_4470

87. sulfate transport in via proton symport
   H+(e) [extracellular] + Sulfate(e) [extracellular] -> H+ [cytoplasm] + Sulfate [cytoplasm]
   Genes: BMWSH_0342 or (BMWSH_1201 or BMWSH_1765 or BMWSH_2610)

88. formate transporter
   H+(e) [extracellular] + Formate(e) [extracellular] <-> H+ [cytoplasm] + Formate [cytoplasm]
   Genes: BMWSH_2741

89. L-lactate permease
   H+(e) [extracellular] + L-Lactate(e) [extracellular] -> H+ [cytoplasm] + L-Lactate [cytoplasm]
   Genes: BMWSH_4713 or BMWSH_2311